Bacillus subtilis 168: enzymatic reactions outside pathways, EC 1.5

Source: BsubCyc

Reactions:
- a 5,6,7,8-tetrahydropteridine + NAD(P)+ <=> a 6,7-dihydropteridine + NAD(P)H + H+ (EC 1.5.1.34; 1.5.1.34-RXN)
   enzyme: flavohemoglobin, encoded by hmp (BSU13040)
- FMNH2 + NAD(P)+ <=> FMN + NAD(P)H + 2 H+ (EC 1.5.1.39; FMNREDUCT-RXN)
   enzyme: NAD(P)H-flavin oxidoreductase, encoded by hypO (BSU07830)
- L-aspartate + fumarate <=> H+ + α-iminosuccinate + succinate (EC 1.5.99; RXN-9772)
   enzyme: L-aspartate oxidase, encoded by nadB (BSU27870)
